Benzo(a)pyrene
Oreochromis niloticus, Comparative Toxicogenomics Database, MeSH D001564

Benzo(a)pyrene results in increased expression of mRNA:
- ABCC2, ABCG2, CYP1A (PMID 22227637)
- AKR1A1 (PMID 22394341)
- CYP1C1 (PMID 22204985)
